Reaction: Benzydamine N-oxide + NADP(+) + H2O = H(+) + O2 + NADPH + benzydamine
Mass and charge balanced.
Compounds:
- Benzydamine N-oxide (MNXM167164; sabiorkM:27790), C19H23N3O2, charge 0, SMILES C[N+](C)([O-])CCCOC1=NN(CC2=CC=CC=C2)C2=CC=CC=C21
- NADP(+) (MNXM5; chebi:58349), C21H25N7O17P3, charge -3, SMILES NC(=O)C1=CC=C[N+]([C@@H]2O[C@H](COP(=O)([O-])OP(=O)([O-])OC[C@H]3O[C@@H](N4C=NC5=C4N=CN=C5N)[C@H](OP(=O)([O-])[O-])[C@@H]3O)[C@@H](O)[C@H]2O)=C1
- H2O (WATER; mnx:WATER), H2O, charge 0, SMILES [H]O[H]
- H(+) (MNXM1; mnx:PROTON), H, charge 1, SMILES [H+]
- O2 (MNXM735438; chebi:15379), O2, charge 0, SMILES O=O
- NADPH (MNXM738702; chebi:57783), C21H26N7O17P3, charge -4, SMILES NC(=O)C1=CN([C@@H]2O[C@H](COP(=O)([O-])OP(=O)([O-])OC[C@H]3O[C@@H](N4C=NC5=C4N=CN=C5N)[C@H](OP(=O)([O-])[O-])[C@@H]3O)[C@@H](O)[C@H]2O)C=CC1
- benzydamine (MNXM97928; chebi:94563), C19H23N3O, charge 0, SMILES CN(C)CCCOC1=NN(CC2=CC=CC=C2)C2=CC=CC=C21

The same reaction in each source database:
- SABIO-RK: H+ + NADPH + O2 + Benzydamine = H2O + NADP+ + Benzydamine N-oxide

Names: flavin-containing monooxygenase
EC numbers: 1.14.13.8 (flavin-containing monooxygenase)
Source identifiers: SABIO-RK 12495
MetaNetX MNXR131374
